One subsystem of Smallbone2013 - Yeast metabolic model with modular rate law (BioModels BIOMD0000000472), a genome-scale metabolic model of Saccharomyces cerevisiae S288C: 2 reactions.
The model assigns no subsystems; reactions are grouped by the KEGG pathway of their KEGG reaction, so a group may be only a fragment of its pathway.

1. acetolactate synthase
   2 pyruvate <-> 2-acetyllactic acid + CO2  (cell)

2. valine transaminase
   3-methyl-2-oxobutanoate + L-glutamate <-> 2-oxoglutarate + L-valine  (cell)

Subsystem: Pantothenate and CoA biosynthesis